Relations of Homo sapiens LSM3P3 in Comparative Toxicogenomics Database, through Pathway Commons

LSM3P3 is affected by chloropicrin [PMID 26352163].